MNXR134609: Copalyl-diphosphate diphosphate-lyase (cyclizing)

Reaction: diphosphate (MNXM11) + (-)-pimara-8(14),15-diene (MNXM9029) = ent-copalyl diphosphate (MNXM720)
Mass and charge balanced.
Compounds:
- diphosphate (MNXM11; chebi:33019), HO7P2, charge -3, SMILES [H]OP(=O)([O-])OP(=O)([O-])[O-]
- (-)-pimara-8(14),15-diene (MNXM9029; chebi:8210), C20H32, charge 0, SMILES C=C[C@@]1(C)C=C2CC[C@H]3C(C)(C)CCC[C@]3(C)[C@H]2CC1
- ent-copalyl diphosphate (MNXM720; chebi:58553), C20H33O7P2, charge -3, SMILES C=C1CC[C@@H]2C(C)(C)CCC[C@@]2(C)[C@@H]1CC/C(C)=C/COP(=O)([O-])OP(=O)([O-])[O-]

The same reaction in each source database:
- ModelSEED rxn04173 (Copalyl-diphosphate diphosphate-lyase (cyclizing); R06299): Copalyl diphosphate = PPi + H+ + Pimaradiene
